Drug: Zuclopenthixol (INN)
KEGG drug D03556
Also called: Clopixol (TN)

Properties:
Formula: C22H25ClN2OS
Exact mass: 400.1376
Mol weight: 400.96

Efficacy:
Antipsychotic, Dopamine receptor antagonist

Targets:
DRD1
DRD2

Pathways of the targets:
Neuroactive ligand-receptor interaction (hsa04080)
Dopaminergic synapse (hsa04728)

Metabolism:
Enzyme: CYP2D6

Class:
Neuropsychiatric agent
DG01478  Dopamine antagonist
Metabolizing enzyme substrate
DG01644  CYP2D6 substrate

Classification:
Anatomical Therapeutic Chemical (ATC) classification > N NERVOUS SYSTEM > N05 PSYCHOLEPTICS > N05A ANTIPSYCHOTICS > N05AF Thioxanthene derivatives > N05AF05 Zuclopenthixol
Drug groups > Neuropsychiatric agent > DG01478  Dopamine antagonist > DG00896  Zuclopenthixol
Drug groups > Metabolizing enzyme substrate > DG01644  CYP2D6 substrate > DG00896  Zuclopenthixol
Target-based classification of drugs > G Protein-coupled receptors > Rhodopsin family > Dopamine > DRD1
Target-based classification of drugs > G Protein-coupled receptors > Rhodopsin family > Dopamine > DRD2
Drug metabolizing enzymes and transporters [br08309.html] > Drug metabolizing enzymes

Comment:
Thioxanthene derivative
ATC code: N05AF05
Chemical structure group: DG00896

Cross-references:
CAS: 53772-83-1
PubChem: 17397676
ChEBI: 51364
LigandBox: D03556
NIKKAJI: J32.497C
